A lipid-related gene of Arabidopsis thaliana (LIPID MAPS Proteome Database).

EC Number: 1.14.13.72
Summary: Encodes a member of the SMO1 family of sterol 4alpha-methyl oxidases. More specifically functions as a 4,4-dimethyl-9beta,19-cyclopropylsterol-4alpha- methyl oxidase.
Catalytic Activity: 3-beta-hydroxy-4-beta-methyl-5-alpha-cholest- 7-ene-4-alpha-carbaldehyde + NAD(P)H + O(2) = 3-beta-hydroxy-4- beta-methyl-5-alpha-cholest-7-ene-4-alpha-carboxylate + NAD(P)(+) + H(2)O.
Catalytic Activity: 4,4-dimethyl-5-alpha-cholest-7-en-3-beta-ol + NAD(P)H + O(2) = 4-beta-hydroxymethyl-4-alpha-methyl-5-alpha- cholest-7-en-3-beta-ol + NAD(P)(+) + H(2)O.
Catalytic Activity: 4-beta-hydroxymethyl-4-alpha-methyl-5-alpha- cholest-7-en-3-beta-ol + NAD(P)H + O(2) = 3-beta-hydroxy-4-beta- methyl-5-alpha-cholest-7-ene-4-alpha-carbaldehyde + NAD(P)(+) + 2 H(2)O.
Cofactor: Name=Fe cation; Xref=ChEBI:CHEBI:24875; Evidence={ECO:0000250};
Function: Non-heme iron oxygenase involved in sterols biosynthesis. 4,4-dimethyl-9-beta,19-cyclopropylsterols such as 24-methylenecycloartanol are the preferred substratess.
Similarity: Belongs to the sterol desaturase family. {ECO:0000305}.
Subcellular Location: Endoplasmic reticulum membrane {ECO:0000250}; Multi-pass membrane protein {ECO:0000250}.
KEGG pathways: Metabolic pathways; Steroid biosynthesis
Reactome pathways: Bile acid and bile salt metabolism; Synthesis of bile acids and bile salts
GO function: C-4 methylsterol oxidase activity (IMP); iron ion binding (IEA)
GO process: fatty acid biosynthetic process (IEA); sterol biosynthetic process (IMP)
GO component: endoplasmic reticulum (IEA); integral component of membrane (IEA)
Domains: Fatty_acid_hydroxylase

This is SMO1-2, sterol C4-methyl oxidase 1-2 (Arabidopsis thaliana).